Organism: Mus musculus

Receptors in cell-cell communication lists:
1. D3YYP8: listed by OmniPath ligrecextra; PMID 22996336
2. E9Q604: listed by OmniPath ligrecextra; PMID 32196115
3. Esam (Endothelial cell-selective adhesion molecule): listed by OmniPath ligrecextra; PMID 32196115
4. Q3U1U4: listed by OmniPath ligrecextra; PMID 32196115
5. Q3U5F6: listed by OmniPath ligrecextra; stimulation; PMID 8621728, 26124272, 9024699, 11402070, 9128259
6. Sell (L-selectin): listed by OmniPath ligrecextra; PMID 10725346, 8896607, 18250165, 8892633
7. Selp (P-selectin): listed by OmniPath ligrecextra; stimulation; PMID 9129046, 10713099, 9829984, 9128259, 17064811, 17145710, 23994464, 11081633, 19118202, 26627825, 12393589

Ligand: A0A0G2JF74